The Use of microRNAs to Modulate Redox and Immune Response to Stroke
The Use of microRNAs to Modulate Redox and Immune Response to Stroke. Yi-Bing Ouyang, et al. Antioxid Redox Signal. 2015 Jan 10;22(2):187-202. PMC4281877, F2

Nuclear factor-kappa B (NF-κB) proinflammatory signaling pathway and regulation by miR-181. NF-κB, a dimer often consisting of p50/p65 subunits, is normally resident in the cytosol and is maintained in an inactive form by its inhibitor IκB. Stroke stimulates mitochondria to release ROS that activate the IκB kinase (IKK) complex. The activated IKK complex phosphorylates IκB and initiates its ubiquitination and degradation, freeing NF-κB to translocate to the nucleus, and binds the promoters of genes expressing proinflammatory cytokines, IκB, and other targets. miR-181 interacts with this pathway at multiple points. To see this illustration in color, the reader is referred to the web version of this article at www.liebertpub.com/ars
